Pathway figure: Simplified models of the folate, purine, and histidine pathways with different antifolate treatments
Paper: Subinhibitory Concentrations of Trimethoprim and Sulfamethoxazole Prevent Biofilm Formation by Acinetobacter baumannii through Inhibition of Csu Pilus Expression. Ki Hwan Moon, et al. Antimicrob Agents Chemother. 2017 Sep;61(9):e00778-17. PMC5571315, F10
Candidate Homo sapiens genes, from OCR of the figure and alias matching: EMP1, NT5C2, APRT, MFAP1, IMPA1, BRAP, MTG1, ATIC, DHPS, ALDH1L1

Caption: Simplified models of the folate, purine, and histidine pathways with different antifolate treatments. (A) Although imported folate is converted to dihydrofolate (DHF), DHF is unable to be converted to the other intermediates and is unable to relieve folate stress. (B) Supplemented THF is converted to other intermediates, relieving folate stress generated by Tmp. (C and D) Although Smx interferes with dihydropteroate synthesis, both folate and THF can be converted to the downstream intermediates of the folate pathway, resulting in relief of the folate stress generated by Smx. PRPP, 5-phosphoribosyl-1-pyrophosphate; PRATP, phosphoribosyl-ATP; PABA, para-aminobenzoic acid.
